4-(5-benzo(1,3)dioxol-5-yl-4-pyridin-2-yl-1H-imidazol-2-yl)benzamide (part 35 of 119)
Homo sapiens, Comparative Toxicogenomics Database, MeSH C459179

- [NOG protein co-treated with trichostatin A co-treated with dorsomorphin co-treated with 4-(5-benzo(1,3)dioxol-5-yl-4-pyridin-2-yl-1H-imidazol-2-yl)benzamide] results in decreased expression of FAM171B mRNA (PMID 27188386)
- [NOG protein co-treated with Valproic Acid co-treated with dorsomorphin co-treated with 4-(5-benzo(1,3)dioxol-5-yl-4-pyridin-2-yl-1H-imidazol-2-yl)benzamide] results in decreased expression of FAM174B mRNA (PMID 27188386)
- [NOG protein co-treated with entinostat co-treated with dorsomorphin co-treated with 4-(5-benzo(1,3)dioxol-5-yl-4-pyridin-2-yl-1H-imidazol-2-yl)benzamide] results in increased expression of FAM181B mRNA (PMID 27188386)
- [NOG protein co-treated with Phenylmercuric Acetate co-treated with dorsomorphin co-treated with 4-(5-benzo(1,3)dioxol-5-yl-4-pyridin-2-yl-1H-imidazol-2-yl)benzamide] results in increased expression of FAM181B mRNA (PMID 27188386)
- [NOG protein co-treated with Vorinostat co-treated with dorsomorphin co-treated with 4-(5-benzo(1,3)dioxol-5-yl-4-pyridin-2-yl-1H-imidazol-2-yl)benzamide] results in increased expression of FAM181B mRNA (PMID 27188386)
- [NOG protein co-treated with Valproic Acid co-treated with dorsomorphin co-treated with 4-(5-benzo(1,3)dioxol-5-yl-4-pyridin-2-yl-1H-imidazol-2-yl)benzamide] results in increased expression of FAM184A mRNA (PMID 27188386)
- [NOG protein co-treated with Valproic Acid co-treated with dorsomorphin co-treated with 4-(5-benzo(1,3)dioxol-5-yl-4-pyridin-2-yl-1H-imidazol-2-yl)benzamide] affects the expression of FAM199X mRNA (PMID 27188386)
- [NOG protein co-treated with Valproic Acid co-treated with dorsomorphin co-treated with 4-(5-benzo(1,3)dioxol-5-yl-4-pyridin-2-yl-1H-imidazol-2-yl)benzamide] results in decreased expression of FAM200A mRNA (PMID 27188386)
- [NOG protein co-treated with Panobinostat co-treated with dorsomorphin co-treated with 4-(5-benzo(1,3)dioxol-5-yl-4-pyridin-2-yl-1H-imidazol-2-yl)benzamide] results in decreased expression of FAM200B mRNA (PMID 27188386)
- [NOG protein co-treated with Phenylmercuric Acetate co-treated with dorsomorphin co-treated with 4-(5-benzo(1,3)dioxol-5-yl-4-pyridin-2-yl-1H-imidazol-2-yl)benzamide] results in increased expression of FAM200B mRNA (PMID 27188386)
- [NOG protein co-treated with trichostatin A co-treated with dorsomorphin co-treated with 4-(5-benzo(1,3)dioxol-5-yl-4-pyridin-2-yl-1H-imidazol-2-yl)benzamide] results in decreased expression of FAM200B mRNA (PMID 27188386)
- [NOG protein co-treated with Valproic Acid co-treated with dorsomorphin co-treated with 4-(5-benzo(1,3)dioxol-5-yl-4-pyridin-2-yl-1H-imidazol-2-yl)benzamide] results in decreased expression of FAM200B mRNA (PMID 27188386)
- [NOG protein co-treated with Phenylmercuric Acetate co-treated with dorsomorphin co-treated with 4-(5-benzo(1,3)dioxol-5-yl-4-pyridin-2-yl-1H-imidazol-2-yl)benzamide] results in decreased expression of FAM200C mRNA (PMID 27188386)
- [NOG protein co-treated with trichostatin A co-treated with dorsomorphin co-treated with 4-(5-benzo(1,3)dioxol-5-yl-4-pyridin-2-yl-1H-imidazol-2-yl)benzamide] results in decreased expression of FAM200C mRNA (PMID 27188386)
- [NOG protein co-treated with Valproic Acid co-treated with dorsomorphin co-treated with 4-(5-benzo(1,3)dioxol-5-yl-4-pyridin-2-yl-1H-imidazol-2-yl)benzamide] results in decreased expression of FAM200C mRNA (PMID 27188386)
- [NOG protein co-treated with Phenylmercuric Acetate co-treated with dorsomorphin co-treated with 4-(5-benzo(1,3)dioxol-5-yl-4-pyridin-2-yl-1H-imidazol-2-yl)benzamide] results in decreased expression of FAM204A mRNA (PMID 27188386)
- [NOG protein co-treated with entinostat co-treated with dorsomorphin co-treated with 4-(5-benzo(1,3)dioxol-5-yl-4-pyridin-2-yl-1H-imidazol-2-yl)benzamide] results in increased expression of FAM20A mRNA (PMID 27188386)
- [NOG protein co-treated with entinostat co-treated with dorsomorphin co-treated with 4-(5-benzo(1,3)dioxol-5-yl-4-pyridin-2-yl-1H-imidazol-2-yl)benzamide] results in increased expression of FAM20C mRNA (PMID 27188386)
- [NOG protein co-treated with Phenylmercuric Acetate co-treated with dorsomorphin co-treated with 4-(5-benzo(1,3)dioxol-5-yl-4-pyridin-2-yl-1H-imidazol-2-yl)benzamide] results in decreased expression of FAM20C mRNA (PMID 27188386)
- [NOG protein co-treated with Valproic Acid co-treated with dorsomorphin co-treated with 4-(5-benzo(1,3)dioxol-5-yl-4-pyridin-2-yl-1H-imidazol-2-yl)benzamide] results in decreased expression of FAM20C mRNA (PMID 27188386)
- [NOG protein co-treated with Valproic Acid co-treated with dorsomorphin co-treated with 4-(5-benzo(1,3)dioxol-5-yl-4-pyridin-2-yl-1H-imidazol-2-yl)benzamide] results in increased expression of FAM210A mRNA (PMID 27188386)
- [NOG protein co-treated with Phenylmercuric Acetate co-treated with dorsomorphin co-treated with 4-(5-benzo(1,3)dioxol-5-yl-4-pyridin-2-yl-1H-imidazol-2-yl)benzamide] results in increased expression of FAM210B mRNA (PMID 27188386)
- [NOG protein co-treated with trichostatin A co-treated with dorsomorphin co-treated with 4-(5-benzo(1,3)dioxol-5-yl-4-pyridin-2-yl-1H-imidazol-2-yl)benzamide] results in increased expression of FAM210B mRNA (PMID 27188386)
- [NOG protein co-treated with Phenylmercuric Acetate co-treated with dorsomorphin co-treated with 4-(5-benzo(1,3)dioxol-5-yl-4-pyridin-2-yl-1H-imidazol-2-yl)benzamide] results in decreased expression of FAM216A mRNA (PMID 27188386)
- [NOG protein co-treated with p-Chloromercuribenzoic Acid co-treated with dorsomorphin co-treated with 4-(5-benzo(1,3)dioxol-5-yl-4-pyridin-2-yl-1H-imidazol-2-yl)benzamide] results in increased expression of FAM219A mRNA (PMID 27188386)
- [NOG protein co-treated with Phenylmercuric Acetate co-treated with dorsomorphin co-treated with 4-(5-benzo(1,3)dioxol-5-yl-4-pyridin-2-yl-1H-imidazol-2-yl)benzamide] results in increased expression of FAM219A mRNA (PMID 27188386)
- [NOG protein co-treated with Valproic Acid co-treated with dorsomorphin co-treated with 4-(5-benzo(1,3)dioxol-5-yl-4-pyridin-2-yl-1H-imidazol-2-yl)benzamide] results in decreased expression of FAM219B mRNA (PMID 27188386)
- [NOG protein co-treated with trichostatin A co-treated with dorsomorphin co-treated with 4-(5-benzo(1,3)dioxol-5-yl-4-pyridin-2-yl-1H-imidazol-2-yl)benzamide] results in decreased expression of FAM221A mRNA (PMID 27188386)
- [NOG protein co-treated with Valproic Acid co-treated with dorsomorphin co-treated with 4-(5-benzo(1,3)dioxol-5-yl-4-pyridin-2-yl-1H-imidazol-2-yl)benzamide] results in decreased expression of FAM221A mRNA (PMID 27188386)
- [NOG protein co-treated with belinostat co-treated with dorsomorphin co-treated with 4-(5-benzo(1,3)dioxol-5-yl-4-pyridin-2-yl-1H-imidazol-2-yl)benzamide] results in decreased expression of FAM222A mRNA (PMID 27188386)
- [NOG protein co-treated with entinostat co-treated with dorsomorphin co-treated with 4-(5-benzo(1,3)dioxol-5-yl-4-pyridin-2-yl-1H-imidazol-2-yl)benzamide] results in decreased expression of FAM222A mRNA (PMID 27188386)
- [NOG protein co-treated with mercuric bromide co-treated with dorsomorphin co-treated with 4-(5-benzo(1,3)dioxol-5-yl-4-pyridin-2-yl-1H-imidazol-2-yl)benzamide] results in decreased expression of FAM222A mRNA (PMID 27188386)
- [NOG protein co-treated with Phenylmercuric Acetate co-treated with dorsomorphin co-treated with 4-(5-benzo(1,3)dioxol-5-yl-4-pyridin-2-yl-1H-imidazol-2-yl)benzamide] results in decreased expression of FAM222A mRNA (PMID 27188386)
- [NOG protein co-treated with entinostat co-treated with dorsomorphin co-treated with 4-(5-benzo(1,3)dioxol-5-yl-4-pyridin-2-yl-1H-imidazol-2-yl)benzamide] results in decreased expression of FAM226B mRNA (PMID 27188386)
- [NOG protein co-treated with Panobinostat co-treated with dorsomorphin co-treated with 4-(5-benzo(1,3)dioxol-5-yl-4-pyridin-2-yl-1H-imidazol-2-yl)benzamide] results in decreased expression of FAM226B mRNA (PMID 27188386)
- [NOG protein co-treated with Phenylmercuric Acetate co-treated with dorsomorphin co-treated with 4-(5-benzo(1,3)dioxol-5-yl-4-pyridin-2-yl-1H-imidazol-2-yl)benzamide] results in decreased expression of FAM226B mRNA (PMID 27188386)
- [NOG protein co-treated with trichostatin A co-treated with dorsomorphin co-treated with 4-(5-benzo(1,3)dioxol-5-yl-4-pyridin-2-yl-1H-imidazol-2-yl)benzamide] results in decreased expression of FAM226B mRNA (PMID 27188386)
- [NOG protein co-treated with Valproic Acid co-treated with dorsomorphin co-treated with 4-(5-benzo(1,3)dioxol-5-yl-4-pyridin-2-yl-1H-imidazol-2-yl)benzamide] results in decreased expression of FAM226B mRNA (PMID 27188386)
- [NOG protein co-treated with Phenylmercuric Acetate co-treated with dorsomorphin co-treated with 4-(5-benzo(1,3)dioxol-5-yl-4-pyridin-2-yl-1H-imidazol-2-yl)benzamide] results in decreased expression of FAM227B mRNA (PMID 27188386)
- [NOG protein co-treated with entinostat co-treated with dorsomorphin co-treated with 4-(5-benzo(1,3)dioxol-5-yl-4-pyridin-2-yl-1H-imidazol-2-yl)benzamide] results in increased expression of FAM241A mRNA (PMID 27188386)
- [NOG protein co-treated with mercuric bromide co-treated with dorsomorphin co-treated with 4-(5-benzo(1,3)dioxol-5-yl-4-pyridin-2-yl-1H-imidazol-2-yl)benzamide] results in increased expression of FAM241A mRNA (PMID 27188386)
- [NOG protein co-treated with Panobinostat co-treated with dorsomorphin co-treated with 4-(5-benzo(1,3)dioxol-5-yl-4-pyridin-2-yl-1H-imidazol-2-yl)benzamide] results in increased expression of FAM241A mRNA (PMID 27188386)
- [NOG protein co-treated with Phenylmercuric Acetate co-treated with dorsomorphin co-treated with 4-(5-benzo(1,3)dioxol-5-yl-4-pyridin-2-yl-1H-imidazol-2-yl)benzamide] results in increased expression of FAM241A mRNA (PMID 27188386)
- [NOG protein co-treated with Valproic Acid co-treated with dorsomorphin co-treated with 4-(5-benzo(1,3)dioxol-5-yl-4-pyridin-2-yl-1H-imidazol-2-yl)benzamide] results in increased expression of FAM241A mRNA (PMID 27188386)
- [NOG protein co-treated with entinostat co-treated with dorsomorphin co-treated with 4-(5-benzo(1,3)dioxol-5-yl-4-pyridin-2-yl-1H-imidazol-2-yl)benzamide] results in increased expression of FAM24B mRNA (PMID 27188386)
- [NOG protein co-treated with entinostat co-treated with dorsomorphin co-treated with 4-(5-benzo(1,3)dioxol-5-yl-4-pyridin-2-yl-1H-imidazol-2-yl)benzamide] results in increased expression of FAM3B mRNA (PMID 27188386)
- [LDN 193189 co-treated with 4-(5-benzo(1,3)dioxol-5-yl-4-pyridin-2-yl-1H-imidazol-2-yl)benzamide co-treated with FGF2 protein] results in decreased expression of FAM3C protein (PMID 37664457)
- [NOG protein co-treated with trichostatin A co-treated with dorsomorphin co-treated with 4-(5-benzo(1,3)dioxol-5-yl-4-pyridin-2-yl-1H-imidazol-2-yl)benzamide] results in increased expression of FAM3C mRNA (PMID 27188386)
- [NOG protein co-treated with belinostat co-treated with dorsomorphin co-treated with 4-(5-benzo(1,3)dioxol-5-yl-4-pyridin-2-yl-1H-imidazol-2-yl)benzamide] results in increased expression of FAM43A mRNA (PMID 27188386)
- [NOG protein co-treated with entinostat co-treated with dorsomorphin co-treated with 4-(5-benzo(1,3)dioxol-5-yl-4-pyridin-2-yl-1H-imidazol-2-yl)benzamide] results in increased expression of FAM43A mRNA (PMID 27188386)
- [NOG protein co-treated with Panobinostat co-treated with dorsomorphin co-treated with 4-(5-benzo(1,3)dioxol-5-yl-4-pyridin-2-yl-1H-imidazol-2-yl)benzamide] results in increased expression of FAM43A mRNA (PMID 27188386)
- [NOG protein co-treated with Phenylmercuric Acetate co-treated with dorsomorphin co-treated with 4-(5-benzo(1,3)dioxol-5-yl-4-pyridin-2-yl-1H-imidazol-2-yl)benzamide] results in increased expression of FAM43A mRNA (PMID 27188386)
- [NOG protein co-treated with trichostatin A co-treated with dorsomorphin co-treated with 4-(5-benzo(1,3)dioxol-5-yl-4-pyridin-2-yl-1H-imidazol-2-yl)benzamide] results in increased expression of FAM43A mRNA (PMID 27188386)
- [NOG protein co-treated with Valproic Acid co-treated with dorsomorphin co-treated with 4-(5-benzo(1,3)dioxol-5-yl-4-pyridin-2-yl-1H-imidazol-2-yl)benzamide] results in increased expression of FAM43A mRNA (PMID 27188386)
- [NOG protein co-treated with trichostatin A co-treated with dorsomorphin co-treated with 4-(5-benzo(1,3)dioxol-5-yl-4-pyridin-2-yl-1H-imidazol-2-yl)benzamide] results in decreased expression of FAM76B mRNA (PMID 27188386)
- [NOG protein co-treated with entinostat co-treated with dorsomorphin co-treated with 4-(5-benzo(1,3)dioxol-5-yl-4-pyridin-2-yl-1H-imidazol-2-yl)benzamide] results in increased expression of FAM78A mRNA (PMID 27188386)
- [NOG protein co-treated with Valproic Acid co-treated with dorsomorphin co-treated with 4-(5-benzo(1,3)dioxol-5-yl-4-pyridin-2-yl-1H-imidazol-2-yl)benzamide] results in increased expression of FAM78A mRNA (PMID 27188386)
- [NOG protein co-treated with Valproic Acid co-treated with dorsomorphin co-treated with 4-(5-benzo(1,3)dioxol-5-yl-4-pyridin-2-yl-1H-imidazol-2-yl)benzamide] results in increased expression of FAM83B mRNA (PMID 27188386)
- [NOG protein co-treated with Phenylmercuric Acetate co-treated with dorsomorphin co-treated with 4-(5-benzo(1,3)dioxol-5-yl-4-pyridin-2-yl-1H-imidazol-2-yl)benzamide] results in decreased expression of FAM83D mRNA (PMID 27188386)
- [NOG protein co-treated with mercuric bromide co-treated with dorsomorphin co-treated with 4-(5-benzo(1,3)dioxol-5-yl-4-pyridin-2-yl-1H-imidazol-2-yl)benzamide] results in increased expression of FAM89A mRNA (PMID 27188386)
- [NOG protein co-treated with Panobinostat co-treated with dorsomorphin co-treated with 4-(5-benzo(1,3)dioxol-5-yl-4-pyridin-2-yl-1H-imidazol-2-yl)benzamide] results in increased expression of FAM89A mRNA (PMID 27188386)
- [NOG protein co-treated with Phenylmercuric Acetate co-treated with dorsomorphin co-treated with 4-(5-benzo(1,3)dioxol-5-yl-4-pyridin-2-yl-1H-imidazol-2-yl)benzamide] results in increased expression of FAM89A mRNA (PMID 27188386)
- [NOG protein co-treated with trichostatin A co-treated with dorsomorphin co-treated with 4-(5-benzo(1,3)dioxol-5-yl-4-pyridin-2-yl-1H-imidazol-2-yl)benzamide] results in increased expression of FAM89A mRNA (PMID 27188386)
- [NOG protein co-treated with Valproic Acid co-treated with dorsomorphin co-treated with 4-(5-benzo(1,3)dioxol-5-yl-4-pyridin-2-yl-1H-imidazol-2-yl)benzamide] results in increased expression of FAM89A mRNA (PMID 27188386)
- [NOG protein co-treated with Vorinostat co-treated with dorsomorphin co-treated with 4-(5-benzo(1,3)dioxol-5-yl-4-pyridin-2-yl-1H-imidazol-2-yl)benzamide] results in increased expression of FAM89A mRNA (PMID 27188386)
- [NOG protein co-treated with Valproic Acid co-treated with dorsomorphin co-treated with 4-(5-benzo(1,3)dioxol-5-yl-4-pyridin-2-yl-1H-imidazol-2-yl)benzamide] results in increased expression of FAM98A mRNA (PMID 27188386)
- [LDN 193189 co-treated with 4-(5-benzo(1,3)dioxol-5-yl-4-pyridin-2-yl-1H-imidazol-2-yl)benzamide co-treated with FGF2 protein] results in increased expression of FAM98B protein (PMID 37664457)
- [NOG protein co-treated with Valproic Acid co-treated with dorsomorphin co-treated with 4-(5-benzo(1,3)dioxol-5-yl-4-pyridin-2-yl-1H-imidazol-2-yl)benzamide] results in increased expression of FANCB mRNA (PMID 27188386)
- [NOG protein co-treated with Vorinostat co-treated with dorsomorphin co-treated with 4-(5-benzo(1,3)dioxol-5-yl-4-pyridin-2-yl-1H-imidazol-2-yl)benzamide] results in increased expression of FANCB mRNA (PMID 27188386)
- [NOG protein co-treated with entinostat co-treated with dorsomorphin co-treated with 4-(5-benzo(1,3)dioxol-5-yl-4-pyridin-2-yl-1H-imidazol-2-yl)benzamide] results in decreased expression of FANK1 mRNA (PMID 27188386)
- [NOG protein co-treated with Panobinostat co-treated with dorsomorphin co-treated with 4-(5-benzo(1,3)dioxol-5-yl-4-pyridin-2-yl-1H-imidazol-2-yl)benzamide] results in decreased expression of FANK1 mRNA (PMID 27188386)
- [NOG protein co-treated with p-Chloromercuribenzoic Acid co-treated with dorsomorphin co-treated with 4-(5-benzo(1,3)dioxol-5-yl-4-pyridin-2-yl-1H-imidazol-2-yl)benzamide] results in decreased expression of FANK1 mRNA (PMID 27188386)
- [NOG protein co-treated with trichostatin A co-treated with dorsomorphin co-treated with 4-(5-benzo(1,3)dioxol-5-yl-4-pyridin-2-yl-1H-imidazol-2-yl)benzamide] results in decreased expression of FANK1 mRNA (PMID 27188386)
- [LDN 193189 co-treated with 4-(5-benzo(1,3)dioxol-5-yl-4-pyridin-2-yl-1H-imidazol-2-yl)benzamide co-treated with FGF2 protein] results in decreased expression of FAR1 protein (PMID 37664457)
- [NOG protein co-treated with entinostat co-treated with dorsomorphin co-treated with 4-(5-benzo(1,3)dioxol-5-yl-4-pyridin-2-yl-1H-imidazol-2-yl)benzamide] results in decreased expression of FAR2 mRNA (PMID 27188386)
- [NOG protein co-treated with Valproic Acid co-treated with dorsomorphin co-treated with 4-(5-benzo(1,3)dioxol-5-yl-4-pyridin-2-yl-1H-imidazol-2-yl)benzamide] results in increased expression of FAR2 mRNA (PMID 27188386)
- [NOG protein co-treated with Phenylmercuric Acetate co-treated with dorsomorphin co-treated with 4-(5-benzo(1,3)dioxol-5-yl-4-pyridin-2-yl-1H-imidazol-2-yl)benzamide] results in decreased expression of FAR2P2 mRNA (PMID 27188386)
- [LDN 193189 co-treated with 4-(5-benzo(1,3)dioxol-5-yl-4-pyridin-2-yl-1H-imidazol-2-yl)benzamide co-treated with FGF2 protein] results in increased expression of FARP1 protein (PMID 37664457)
- [NOG protein co-treated with entinostat co-treated with dorsomorphin co-treated with 4-(5-benzo(1,3)dioxol-5-yl-4-pyridin-2-yl-1H-imidazol-2-yl)benzamide] results in decreased expression of FARP1 mRNA (PMID 27188386)
- [NOG protein co-treated with Valproic Acid co-treated with dorsomorphin co-treated with 4-(5-benzo(1,3)dioxol-5-yl-4-pyridin-2-yl-1H-imidazol-2-yl)benzamide] results in decreased expression of FARP1 mRNA (PMID 27188386)
- [NOG protein co-treated with Valproic Acid co-treated with dorsomorphin co-treated with 4-(5-benzo(1,3)dioxol-5-yl-4-pyridin-2-yl-1H-imidazol-2-yl)benzamide] results in increased expression of FARS2 mRNA (PMID 27188386)
- [NOG protein co-treated with Valproic Acid co-treated with dorsomorphin co-treated with 4-(5-benzo(1,3)dioxol-5-yl-4-pyridin-2-yl-1H-imidazol-2-yl)benzamide] results in increased expression of FARSB mRNA (PMID 27188386)
- [NOG protein co-treated with mercuric bromide co-treated with dorsomorphin co-treated with 4-(5-benzo(1,3)dioxol-5-yl-4-pyridin-2-yl-1H-imidazol-2-yl)benzamide] results in increased expression of FAS mRNA (PMID 27188386)
- [NOG protein co-treated with methylmercuric chloride co-treated with dorsomorphin co-treated with 4-(5-benzo(1,3)dioxol-5-yl-4-pyridin-2-yl-1H-imidazol-2-yl)benzamide] results in increased expression of FAS mRNA (PMID 27188386)
- [NOG protein co-treated with Phenylmercuric Acetate co-treated with dorsomorphin co-treated with 4-(5-benzo(1,3)dioxol-5-yl-4-pyridin-2-yl-1H-imidazol-2-yl)benzamide] results in increased expression of FAS mRNA (PMID 27188386)
- [NOG protein co-treated with trichostatin A co-treated with dorsomorphin co-treated with 4-(5-benzo(1,3)dioxol-5-yl-4-pyridin-2-yl-1H-imidazol-2-yl)benzamide] results in increased expression of FAS mRNA (PMID 27188386)
- [NOG protein co-treated with Valproic Acid co-treated with dorsomorphin co-treated with 4-(5-benzo(1,3)dioxol-5-yl-4-pyridin-2-yl-1H-imidazol-2-yl)benzamide] results in increased expression of FAS mRNA (PMID 27188386)
- [NOG protein co-treated with Vorinostat co-treated with dorsomorphin co-treated with 4-(5-benzo(1,3)dioxol-5-yl-4-pyridin-2-yl-1H-imidazol-2-yl)benzamide] results in increased expression of FAS mRNA (PMID 27188386)
- [LDN 193189 co-treated with 4-(5-benzo(1,3)dioxol-5-yl-4-pyridin-2-yl-1H-imidazol-2-yl)benzamide co-treated with FGF2 protein] results in decreased expression of FASN protein (PMID 37664457)
- [NOG protein co-treated with Valproic Acid co-treated with dorsomorphin co-treated with 4-(5-benzo(1,3)dioxol-5-yl-4-pyridin-2-yl-1H-imidazol-2-yl)benzamide] results in decreased expression of FASN mRNA (PMID 27188386)
- [NOG protein co-treated with entinostat co-treated with dorsomorphin co-treated with 4-(5-benzo(1,3)dioxol-5-yl-4-pyridin-2-yl-1H-imidazol-2-yl)benzamide] results in decreased expression of FAT3 mRNA (PMID 27188386)
- [NOG protein co-treated with Panobinostat co-treated with dorsomorphin co-treated with 4-(5-benzo(1,3)dioxol-5-yl-4-pyridin-2-yl-1H-imidazol-2-yl)benzamide] results in decreased expression of FAT3 mRNA (PMID 27188386)
- [NOG protein co-treated with p-Chloromercuribenzoic Acid co-treated with dorsomorphin co-treated with 4-(5-benzo(1,3)dioxol-5-yl-4-pyridin-2-yl-1H-imidazol-2-yl)benzamide] results in decreased expression of FAT3 mRNA (PMID 27188386)
- [NOG protein co-treated with Valproic Acid co-treated with dorsomorphin co-treated with 4-(5-benzo(1,3)dioxol-5-yl-4-pyridin-2-yl-1H-imidazol-2-yl)benzamide] results in increased expression of FAT3 mRNA (PMID 27188386)
- [NOG protein co-treated with Valproic Acid co-treated with dorsomorphin co-treated with 4-(5-benzo(1,3)dioxol-5-yl-4-pyridin-2-yl-1H-imidazol-2-yl)benzamide] results in increased expression of FAT4 mRNA (PMID 27188386)
- [LDN 193189 co-treated with 4-(5-benzo(1,3)dioxol-5-yl-4-pyridin-2-yl-1H-imidazol-2-yl)benzamide co-treated with FGF2 protein] results in decreased expression of FAU protein (PMID 37664457)
- [NOG protein co-treated with Valproic Acid co-treated with dorsomorphin co-treated with 4-(5-benzo(1,3)dioxol-5-yl-4-pyridin-2-yl-1H-imidazol-2-yl)benzamide] results in decreased expression of FAXDC2 mRNA (PMID 27188386)
- [NOG protein co-treated with p-Chloromercuribenzoic Acid co-treated with dorsomorphin co-treated with 4-(5-benzo(1,3)dioxol-5-yl-4-pyridin-2-yl-1H-imidazol-2-yl)benzamide] results in decreased expression of FBF1 mRNA (PMID 27188386)
- [LDN 193189 co-treated with 4-(5-benzo(1,3)dioxol-5-yl-4-pyridin-2-yl-1H-imidazol-2-yl)benzamide co-treated with FGF2 protein] results in decreased expression of FBL protein (PMID 37664457)
- [LDN 193189 co-treated with 4-(5-benzo(1,3)dioxol-5-yl-4-pyridin-2-yl-1H-imidazol-2-yl)benzamide co-treated with FGF2 protein] results in decreased expression of FBLIM1 protein (PMID 37664457)
- [NOG protein co-treated with entinostat co-treated with dorsomorphin co-treated with 4-(5-benzo(1,3)dioxol-5-yl-4-pyridin-2-yl-1H-imidazol-2-yl)benzamide] results in increased expression of FBLIM1 mRNA (PMID 27188386)
- [NOG protein co-treated with mercuric bromide co-treated with dorsomorphin co-treated with 4-(5-benzo(1,3)dioxol-5-yl-4-pyridin-2-yl-1H-imidazol-2-yl)benzamide] results in increased expression of FBLIM1 mRNA (PMID 27188386)
- [NOG protein co-treated with p-Chloromercuribenzoic Acid co-treated with dorsomorphin co-treated with 4-(5-benzo(1,3)dioxol-5-yl-4-pyridin-2-yl-1H-imidazol-2-yl)benzamide] results in increased expression of FBLIM1 mRNA (PMID 27188386)
- [NOG protein co-treated with Phenylmercuric Acetate co-treated with dorsomorphin co-treated with 4-(5-benzo(1,3)dioxol-5-yl-4-pyridin-2-yl-1H-imidazol-2-yl)benzamide] results in increased expression of FBLIM1 mRNA (PMID 27188386)
- [NOG protein co-treated with entinostat co-treated with dorsomorphin co-treated with 4-(5-benzo(1,3)dioxol-5-yl-4-pyridin-2-yl-1H-imidazol-2-yl)benzamide] results in increased expression of FBLL1 mRNA (PMID 27188386)
- [NOG protein co-treated with belinostat co-treated with dorsomorphin co-treated with 4-(5-benzo(1,3)dioxol-5-yl-4-pyridin-2-yl-1H-imidazol-2-yl)benzamide] results in decreased expression of FBLN1 mRNA (PMID 27188386)
- [NOG protein co-treated with Phenylmercuric Acetate co-treated with dorsomorphin co-treated with 4-(5-benzo(1,3)dioxol-5-yl-4-pyridin-2-yl-1H-imidazol-2-yl)benzamide] results in decreased expression of FBLN1 mRNA (PMID 27188386)
- [NOG protein co-treated with trichostatin A co-treated with dorsomorphin co-treated with 4-(5-benzo(1,3)dioxol-5-yl-4-pyridin-2-yl-1H-imidazol-2-yl)benzamide] results in increased expression of FBLN1 mRNA (PMID 27188386)
- [NOG protein co-treated with Vorinostat co-treated with dorsomorphin co-treated with 4-(5-benzo(1,3)dioxol-5-yl-4-pyridin-2-yl-1H-imidazol-2-yl)benzamide] results in increased expression of FBLN1 mRNA (PMID 27188386)
- [NOG protein co-treated with entinostat co-treated with dorsomorphin co-treated with 4-(5-benzo(1,3)dioxol-5-yl-4-pyridin-2-yl-1H-imidazol-2-yl)benzamide] results in increased expression of FBLN2 mRNA (PMID 27188386)
- [NOG protein co-treated with Phenylmercuric Acetate co-treated with dorsomorphin co-treated with 4-(5-benzo(1,3)dioxol-5-yl-4-pyridin-2-yl-1H-imidazol-2-yl)benzamide] results in decreased expression of FBLN2 mRNA (PMID 27188386)
- [NOG protein co-treated with Phenylmercuric Acetate co-treated with dorsomorphin co-treated with 4-(5-benzo(1,3)dioxol-5-yl-4-pyridin-2-yl-1H-imidazol-2-yl)benzamide] results in increased expression of FBLN5 mRNA (PMID 27188386)
- [NOG protein co-treated with belinostat co-treated with dorsomorphin co-treated with 4-(5-benzo(1,3)dioxol-5-yl-4-pyridin-2-yl-1H-imidazol-2-yl)benzamide] results in decreased expression of FBLN7 mRNA (PMID 27188386)
- [NOG protein co-treated with entinostat co-treated with dorsomorphin co-treated with 4-(5-benzo(1,3)dioxol-5-yl-4-pyridin-2-yl-1H-imidazol-2-yl)benzamide] results in decreased expression of FBLN7 mRNA (PMID 27188386)
- [NOG protein co-treated with Panobinostat co-treated with dorsomorphin co-treated with 4-(5-benzo(1,3)dioxol-5-yl-4-pyridin-2-yl-1H-imidazol-2-yl)benzamide] results in decreased expression of FBLN7 mRNA (PMID 27188386)
- [NOG protein co-treated with Phenylmercuric Acetate co-treated with dorsomorphin co-treated with 4-(5-benzo(1,3)dioxol-5-yl-4-pyridin-2-yl-1H-imidazol-2-yl)benzamide] results in decreased expression of FBLN7 mRNA (PMID 27188386)
- [NOG protein co-treated with trichostatin A co-treated with dorsomorphin co-treated with 4-(5-benzo(1,3)dioxol-5-yl-4-pyridin-2-yl-1H-imidazol-2-yl)benzamide] results in decreased expression of FBLN7 mRNA (PMID 27188386)
- [NOG protein co-treated with Vorinostat co-treated with dorsomorphin co-treated with 4-(5-benzo(1,3)dioxol-5-yl-4-pyridin-2-yl-1H-imidazol-2-yl)benzamide] results in decreased expression of FBLN7 mRNA (PMID 27188386)
- [LDN 193189 co-treated with 4-(5-benzo(1,3)dioxol-5-yl-4-pyridin-2-yl-1H-imidazol-2-yl)benzamide co-treated with FGF2 protein] results in increased expression of FBN1 protein (PMID 37664457)
- [NOG protein co-treated with entinostat co-treated with dorsomorphin co-treated with 4-(5-benzo(1,3)dioxol-5-yl-4-pyridin-2-yl-1H-imidazol-2-yl)benzamide] results in decreased expression of FBN1 mRNA (PMID 27188386)
- [NOG protein co-treated with Panobinostat co-treated with dorsomorphin co-treated with 4-(5-benzo(1,3)dioxol-5-yl-4-pyridin-2-yl-1H-imidazol-2-yl)benzamide] results in decreased expression of FBN1 mRNA (PMID 27188386)
- [NOG protein co-treated with Phenylmercuric Acetate co-treated with dorsomorphin co-treated with 4-(5-benzo(1,3)dioxol-5-yl-4-pyridin-2-yl-1H-imidazol-2-yl)benzamide] results in increased expression of FBN1 mRNA (PMID 27188386)
- [NOG protein co-treated with trichostatin A co-treated with dorsomorphin co-treated with 4-(5-benzo(1,3)dioxol-5-yl-4-pyridin-2-yl-1H-imidazol-2-yl)benzamide] results in decreased expression of FBN1 mRNA (PMID 27188386)
- [NOG protein co-treated with Valproic Acid co-treated with dorsomorphin co-treated with 4-(5-benzo(1,3)dioxol-5-yl-4-pyridin-2-yl-1H-imidazol-2-yl)benzamide] results in decreased expression of FBN1 mRNA (PMID 27188386)
- [NOG protein co-treated with Vorinostat co-treated with dorsomorphin co-treated with 4-(5-benzo(1,3)dioxol-5-yl-4-pyridin-2-yl-1H-imidazol-2-yl)benzamide] results in decreased expression of FBN1 mRNA (PMID 27188386)
- [LDN 193189 co-treated with 4-(5-benzo(1,3)dioxol-5-yl-4-pyridin-2-yl-1H-imidazol-2-yl)benzamide co-treated with FGF2 protein] results in increased expression of FBN2 protein (PMID 37664457)
- [NOG protein co-treated with entinostat co-treated with dorsomorphin co-treated with 4-(5-benzo(1,3)dioxol-5-yl-4-pyridin-2-yl-1H-imidazol-2-yl)benzamide] results in decreased expression of FBN2 mRNA (PMID 27188386)
- [NOG protein co-treated with Phenylmercuric Acetate co-treated with dorsomorphin co-treated with 4-(5-benzo(1,3)dioxol-5-yl-4-pyridin-2-yl-1H-imidazol-2-yl)benzamide] results in increased expression of FBN2 mRNA (PMID 27188386)
- [NOG protein co-treated with Valproic Acid co-treated with dorsomorphin co-treated with 4-(5-benzo(1,3)dioxol-5-yl-4-pyridin-2-yl-1H-imidazol-2-yl)benzamide] results in increased expression of FBN2 mRNA (PMID 27188386)
- [NOG protein co-treated with Phenylmercuric Acetate co-treated with dorsomorphin co-treated with 4-(5-benzo(1,3)dioxol-5-yl-4-pyridin-2-yl-1H-imidazol-2-yl)benzamide] results in decreased expression of FBN3 mRNA (PMID 27188386)
- [NOG protein co-treated with Valproic Acid co-treated with dorsomorphin co-treated with 4-(5-benzo(1,3)dioxol-5-yl-4-pyridin-2-yl-1H-imidazol-2-yl)benzamide] results in decreased expression of FBN3 mRNA (PMID 27188386)
- [NOG protein co-treated with entinostat co-treated with dorsomorphin co-treated with 4-(5-benzo(1,3)dioxol-5-yl-4-pyridin-2-yl-1H-imidazol-2-yl)benzamide] results in increased expression of FBXL13 mRNA (PMID 27188386)
- [NOG protein co-treated with Panobinostat co-treated with dorsomorphin co-treated with 4-(5-benzo(1,3)dioxol-5-yl-4-pyridin-2-yl-1H-imidazol-2-yl)benzamide] results in increased expression of FBXL13 mRNA (PMID 27188386)
- [NOG protein co-treated with Phenylmercuric Acetate co-treated with dorsomorphin co-treated with 4-(5-benzo(1,3)dioxol-5-yl-4-pyridin-2-yl-1H-imidazol-2-yl)benzamide] results in decreased expression of FBXL13 mRNA (PMID 27188386)
- [NOG protein co-treated with entinostat co-treated with dorsomorphin co-treated with 4-(5-benzo(1,3)dioxol-5-yl-4-pyridin-2-yl-1H-imidazol-2-yl)benzamide] results in decreased expression of FBXL14 mRNA (PMID 27188386)
